Reaction: (S)-Methylmalonate semialdehyde <=> (R)-Methylmalonate semialdehyde
KEGG reaction R11028

Equation:
(S)-Methylmalonate semialdehyde <=> (R)-Methylmalonate semialdehyde

Compounds:
(S)-Methylmalonate semialdehyde (C06002, C4H6O3)
(R)-Methylmalonate semialdehyde (C21030, C4H6O3)

Substrate-product pairs:
(S)-Methylmalonate semialdehyde / (R)-Methylmalonate semialdehyde (RC03331)

Comment:
non-enzymatic
